sodium arsenite (part 1 of 23)
Mus musculus, Comparative Toxicogenomics Database, MeSH C017947

Sodium arsenite results in decreased expression of mRNA:
- A2m, AAdacl4fm3, Aadacl4fm5, Aass, Abat, Abca14, Abca8a, Abca8b, Abcb11, Abcb1b, Abcc4, Abcg2, Abcg3, Abhd1, Abhd14b, Abhd17c, Ablim3, Abtb2, Acap1, Acot2, Acot5, Acox2, Acsl6, Actn3, Acvr1c, Adam21, Adam32, Adam33, Adamts16, Adamts18, Adamts2, Adamts7, Adamtsl2, Adamtsl3, Adamtsl5, Adgra1, Adgrd1, Adgrg2, Adra1d, Adrb2, Afp, Agap2, Agrn, Agt, Agtr2, Agxt2, Ahsg, Aif1, Aire, Akap14, Akr1b10, Akr1c14, Alcam, Aldh1a2, Aldh1a7, Aldh4a1, Aldh8a1, Aldob, Alox12b, Alox15, Alox5, Alpk2, Ambp, Amdhd1, Amdhd2, Amer2, Amer3, Amn, Amot, Ampd3, Amy1, Ang, Angptl3, Angptl7, Ankrd13b, Ankrd22, Ankrd44, Ankrd55, Ankrd6, Anks1b, Anks4b, Ano9, Anxa1, Anxa3, Anxa8, Aox1, Aox3, Ap1s2, Apbb1, Apoa2, Apoc1, Apoc2, Apoc4, Apof, Apoh, Apol7a, Apom, Apon, Aqp1, Ar, Areg, Arg1, Arhgap15, Arhgap20, Arhgap33, Arhgdig, Arhgef38, Arhgef9, Arnt2, Arxes1, Asap1, Asb10, Asb11, Asb12, Asb5, Atf3, Atp13a5, Atp1a3, Atp1a4, Atp1b1, Atp23, Atp6v0a4, Atp6v1b2, Atp7a, Atp8b4, Atrnl1, Avpr1a, Axin2, Axl, Azgp1, B3galnt1, B3gat2, B3gnt9, B4galnt2, B4galt2, Baiap2l1, Bbox1, Bbs7, Bcorl1, Bdh2, Bean1, Best1, Bex2, Bex4, Bhlhe22, Bicd1, Bik, Bmerb1, Bmf, Bmp10 (PMID 37682722)
- Bmp7, Bmp8a, Bmp8b, Bmper, Bnc1, Bnc2, Bnipl, Bok, Bphl, Bpi, Bpifb1, Bpifb5, Brsk2, Bscl2, Bsn, Bsnd, Bspry, Bst1, Btc, Btn1a1, Btn2a2, Btnl2, Btnl4, C1qa, C1qb, C1qtnf2, C1qtnf3, C1qtnf7, C1rb, C2, C3, C4b, C4bp, C5ar2, C6, C8b, C8g, Cabp7, Cacna1b, Cacna2d1, Cacna2d4, Cacng1, Cacng6, Cadps2, Calm4, Calml3, Calr4, Camk4, Capn12, Capn2, Capn5, Ca13, Ca15, Ca8, Ca9, Casp12, Casp4, Castor2, Cbr2, Ccdc152, Drc12, Drc2, Cckar, Ccl3, Ccl4, Ccl7, Ccl9, Ccn2, Ccn3, Ccn4, Ccr10, Cd101, Cd14, Cd160, Cd209c, Cd209f, Cd209g, Cd244a, Cd28, Cd300lf, Cd302, Cd3d, Cd48, Cd55b, Cd5l, Cd79b, Cd96, Cdc14a, Cdc42ep5, Cdcp1, Cdh1, Cdh16, Cdhr2, Cdhr3, Cdip1, Cdr2, Cela1, Celf3, Celsr2, Cenpi, Cenpk, Cep112, Cercam, Cers3, Ces1e, Ces1g, Ces2a, Ces2b, Ces2f, Ces2g, Ces3a, Ces3b, Cfap126, Cfap43, Cfap45, Cfap46, Cfap52, Cfap53, Cfap61, Cfc1, Cfi, Cgn, Ch25h, Chac1, Chac2, Chd5, Chek2, Chml, Chmp4c, Chrnb1, Chrnb2, Chrnb4, Chst7, Chtf8, Cib4, Cidec, Cipc, Cisd1, Cish, Clba1, Clca1, Clca3a1, Clca4b, Clcf1, Clcn5, Clcnkb, Cldn1, Cldn10, Cldn3, Cldn8 (PMID 37682722)
- Cldn9, Clec10a, Clec12b, Clec1b, Clec2e, Clec2h, Clec2m, Clec4e, Clic3, Clic5, Clip1, Clmn, Cln6, Clrn3, Cltrn, Clu, Clvs2, Clybl, Cmah, Cmip, Cmtm7, Cndp1, Cnih1, Cnksr2, Cnksr3, Cnnm1, Cntd1, Cntn1, Cobl, Col18a1, Col22a1, Col23a1, Col25a1, Col2a1, Col4a5, Col4a6, Col5a3, Colec10, Colq, Commd8, Cpeb1, Cped1, Cplx1, Cpn1, Cyp11b1, Cpne8, Cpxm2, Crabp2, Crb2, Crct1, Crip3, Crispld2, Cryaa, Cryab, Cryl1, Csf2rb, Csf3, Cst7, Cstdc4, Ctnnal1, Cts7, Ctse, Ctsw, Cttn, Cubn, Cutal, Cwc22, Cxadr, Cxcl9, Cyba, Cyct, Cyp24a1, Cyp2r1, Cyp2s1, Cyp4f15, Cysltr2, Cytip, Dact2, Dagla, Dao, Dapp1, Dbndd1, Dchs2, Dclk3, Dcxr, Ddx60, Dennd3, Dennd4a, Depdc7, Deptor, Des, Dgkb, Dglucy, Dhcr24, Dhrsx, Diaph3, Dio3, Dipk1b, Dipk2a, Disc1, Dlx5, Dmkn, Dmrt3, Dmrtc1c1, Dmrtc1c2, Dnaaf1, Dnah2, Dnah7a, Dnajc6, Dner, Dnm1, Dock2, Dok3, Dok4, Dpep1, Dpep2, Dpp4, Dpp7, Dppa3, Dpys, Dqx1, Draxin, Drc3, Dtl, DUSP13, Dusp29, Dux, Dyrk4, Dzip1l, E2f2, Ecrg4, Edar, Edil3, Edn2, Ece2, Eepd1, Clxn, Efcab11, Efcab5, Egf, Egfl6, Egr2, Egr3, Ehf, Eif4ebp3, Eif4h, Elf5, Elfn1, Elfn2, Elk3, Elmod1 (PMID 37682722)
- Emb, Emilin2, Emp2, Emx2, En2, Endou, Enox1, Enpp3, Enpp4, Entpd2, Entpd3, Entpd5, Entpd8, Eomes, Epb41l5, Epdr1, Epha2, Epha4, Ephx2, Eps8, Eps8l3, Erbb2, Erbb4, Erfe, Erich4, Erv3, Esm1, Esr1, Etnppl, Etv1, Evc, Exph5, F10, F13a1, F13b, F2, F2rl1, F2rl2, F5, F7, Faah, Fabp5, Faim2, Fam110c, Fam124a, Fam13a, Fam151a, Fam162b, Cimip2a, Fam169a, Fam169b, Entrep1, Entrep3, Fam199x, Fam20c, Mims2, Fam228b, Sack1e, Fat2, Fbln2, Fbp1, Fbp2, Fbxl16, Fbxo17, Fbxw18, Fbxw26, Fcgr2b, Fcgr3, Fcgrt, Fgd2, Fgf1, Fgf18, Fgf9, Fgfbp3, Fgl2, Fhdc1, Fhod3, Fign, Fkbp6, Flacc1, Flnc, Flt3, Fmn1, Fmnl2, Fmo4, Fmo5, Fnbp1l, Fndc8, Folr1, Foxa2, Foxo6, Foxp2, Foxred2, Fpr2, Frem3, Frmd5, Frmpd1, Frmpd4, Frrs1, Frs2, Fut2, Fut4, Fxyd1, Fxyd2, Fxyd7, Fzd2, Gabrb1, Gabrp, Gal3st2c, Galnt15, Galnt17, Galnt3, Garem1, Gas2, Gas7, Gatm, Gc, Gcgr, Gcm1, Gcnt1, Gdf6, Gdf7, Gfap, Ggact, Ghr, Gipc2, Gjb1, Gk, Glb1, Gldc, Glt28d2, Gmpr, Gnai1, Gnpda1, Golga1, Golga7b, Gp6, Gpbar1, Gpc6, Gpd1, Gpr143, Gpr15, Gpr153, Gpr157, Gpr162, Gpr176, Gpr37l1, Gpr55, Gpr63, Gpr68 (PMID 37682722)
- Gprc5a, Gprc6a, Gprin1, Gpt2, Gpx3, Grb7, Greb1, Greb1l, Grem1, Grem2, Gria3, Grin2d, Grp, Grtp1, Gsdma3, Gsn, Gstm1, Gstm3, Gstp2, Gstp3, Gtse1, Gtsf1l, Gxylt1, Gxylt2, Gyg1, Gys2, Gzmd, Gzmf, Gzmg, H1f10, H1f3, H1f5, H2ac20, H2ac4, H2ac7, H2ac8, H2-Eb2, H2-L, H2-Q1, H2-Q9, H2-T22, H3c2, H3c4, H3c7, H3f4, H4c12, H4c2, H4c3, H4c8, H60b, H6pd, Habp2, Hamp, Has3, Havcr1, Havcr2, Hbb-b1, Hcar2, Hcrtr1, Hdac5, Hdhd3, Heph, Hes7, Hgd, Hhat, Hmga1b, Hmgb3, Hnf1a, Hoga1, Hook1, Hook2, Hoxa10, Hoxa2, Hoxb3, Hoxd10, Hoxd11, Hpn, Hpse2, Hrh2, Hrh3, Hsd3b1, Hsd3b2, Hsh2d, Hspa12a, Hspb7, Htd2, Htr1b, Htra1, Htra3, Hydin, Ica1l, Icos, Idi1, Idi2, Iffo2, Ifi207, Ifi211, Ifi27l2b, Ifi30, Ifit1bl1, Ifne, Igdcc3, Igf2bp2, Igfbp6, Iglon5, Igsf5, Ikzf1, Ikzf4, Il13ra2, Il15ra, Il16, Il17b, Il17d, Il17re, Il18rap, Il1rl2, Il22ra2, Il24, Il25, Il4ra, Il5ra, Ildr2, Inhba, Ins2, Insm1, Ipmk, Drc11l, Drc10, Iqcn, Iqgap2, Irak3, Irf4, Islr, Ism2, Itga11, Itgae, Itgam, Itgb4, Itih1, Itih2, Itln1, Itm2a, Itpka, Itpr3, Izumo1, Jakmip1, Jam2, Jhy, Jmjd7, Jph2 (PMID 37682722)
- Jund, Kat7, Kcna6, Kcnab1, Kcnd3, Kcnf1, Kcng2, Kcnj11, Kcnj16, Kcnj3, Kcnj8, Kcnma1, Kcnmb2, Kcnn4, Kcnq2, Kcnq5, Kcns1, Kcns3, Kcnt1, Kcnu1, Kctd1, Kctd16, Khdc1a, Kif1b, Kif27, Kiss1, Kitl, Klf5, Klhl3, Klhl30, Klhl38, Klra2, Klra22, Klrb1b, Klrg1, Klrg2, Kng1, Kng2, Krt17, Krt20, Krt222, Krt5, Krt6a, Krt6b, Krt85, Krt87, Kynu, L1cam, Lacc1, Lag3, Lamb3, Larp6, Lbx2, Lect2, Lemd1, Cimap2, Lgmn, Lgr6, Lhfpl2, Lhfpl7, Lilra5, Lilrb4a, Limch1, Lin28a, Lin28b, Lipg, Lipm, Sofu1, Lmcd1, Lmod3, Lonrf3, Loxl4, Lpar5, Lpcat2b, Lrat, Lratd1, Lrch2, Lrp11, Lrp2, Lrp4, Lrrc10b, Lrrc57, Lrrc8d, Lrtm2, Lta, Luzp4, Lxn, Ly6c1, Ly6g2, Ly6m, Lypd5, Lypd6b, Lypd8, Lyrm7, Mab21l2, Mab21l4, Macc1, Macf1, Maco1, Maf, Mag, Mageb3, Mal, Mal2, Mall, Malrd1, Maob, Map3k7cl, Map3k8, Map3k9, Map6, Mapkapk3, Mtarc1, Marchf1, Marveld3, Mas1, Masp1, Matn2, Matn4, Mbnl3, Mboat1, Mbp, Mcoln2, Mcpt8, Mcub, Mdga1, Me3, Meig1, Meltf, Meox1, Met, Mfsd1, Slc68a1, Slc60a2c, Mfsd6, Mgam, Mgat3, Mgl2, Mgst1, Mindy3, Mindy4, Misp, Mlph, Mmp19, Mmp7, Mmp9, Mob1b, Mogat2, Mpo, Mpp7 (PMID 37682722)
- Mpz, Mrap, Mreg, Mrgprd, Mrgprf, Mrgprg, Mro, Mroh2a, Mrs2, Ms4a10, Ms4a4a, Ms4a4d, Ms4a6b, Msc, Msh5, Msln, Mst1, Mst1r, Mt3, Mtfp1, Mthfsl, Mtmr11, Mtus2, Muc13, Muc20, Musk, Mustn1, Mxra8, Myh14, Myl1, Myo18b, Myo6, Myoc, Myoz2, Naalad2, Naaladl2, Naip2, Naip5, Naip6, Naprt, Nat8l, Ncf1, Nckap5, Ncoa1, Nectin1, Nectin4, Nefm, Nek7, Nepn, Neurl2, Nfatc2, Nfe2l3, Ngef, Nherf4, Ninj2, Nipa1, Nipal1, Nipal2, Nipal4, Nipsnap1, Nkx2-3, Nlrp10, Nlrp4c, Nlrp4f, Nnat, Nobox, Nol3, Nox3, Npb, Npdc1, Npl, Npnt, Nptxr, Nr1d1, Nr1h4, Nrcam, Nrg1, Nrn1l, Ntng2, Ntrk1, Ntrk2, Nupr1, Nxpe3, Nxpe5, Nyx, Odaph, Ofcc1, Ogdhl, Olfml1, Olfml3, Omp, Oog1, Opcml, Opn3, Osbpl6, Oscar, Ott, Otub2, Otulinl, Oxct1, Oxct2a, Oxct2b, Oxsm, Oxtr, P2rx5, P2rx6, P2ry13, Pak6, Palm3, Pamr1, Panx1, Panx2, Papln, Paqr5, Paqr6, Paqr7, Paqr9, Pard6b, Pars2, Pate4, Patl2, Pbld1, Pbld2, Pbx3, Pcbd1, Pcdh17, Pcdha3, Pcdhb11, Pcdhb14, Pcdhb16, Pcdhb17, Pcdhb20, Pcdhga4, Pcdhga9, Pcdhgb1, Pcdhgb2, Pcdhgb4, Pclo, Pcsk5, Pcsk6, Pcsk9, Pcyox1, Pde6c, Pde7b, Pdgfc, Pdlim3, Pdzk1, Pdzk1ip1, Pdzrn3, Pgghg (PMID 37682722)
- Pgpep1l, Pgr, Phactr3, Phgdh, Phospho1, Pi15, Pid1, Pik3cd, Pik3cg, Pilra, Pim1, Pip5k1b, Pira2, Pira6, Pirb, Piwil4, Pkhd1l1, Pkib, Pklr, Pla1a, Pla2g12b, Pla2r1, Plaat1, Plagl2, Plcd4, Plce1, Plch1, Plch2, Plekha4, Plekhd1, Plekhg4, Plekhn1, Plet1, Plg, Plgrkt, Plin4, Pln, Plscr1, Plscr2, Plscr4, Plxdc2, Plxna2, Pmaip1, Pmch, Pmp22, Pnliprp2, Pnoc, Podn, Pof1b, Poln, Pon3, Ppl, Ppp1r14d, Saxo4, Pramel14, Pramel5, Prdm8, Prelp, Prf1, Prickle2, Prkag2, Prkcq, Prkcz, Prkg2, Prl8a2, Prlr, Prn, Proc, Prodh2, Prph, Prps2, Prr22, Prr5l, Prrt1, Prrx1, Prss30, Prss35, Prss52, Prxl2a, Psat1, Psca, Psd, Psph, Ptchd4, Ptgdr, Ptger1, Ptger2, Ptges, Ptgs2, Ptk2b, Ptprh, Ptprz1, Pxylp1, Pzp2, Qpct, R3hdml, Rab11fip1, Rab11fip4, Rab11fip5, Rab17, Rab27b, Rab32, Rab37, Rab42, Rab44, Rac3, Radx, Raet1c, Rap1gap2, Rarres1, Rasal3, Rasd2, Rasgrp1, Rasl11a, Rbm24, Rbp2, Rbp4, Rbpms2, Rdh1, Rdh10, Rem1, Ren2, Retnlg, Retreg1, Rfk, Rflna, Rgmb, Rgs10, Rgs19, Rgs8, Rhbdl2, Rhbdl3, Rhobtb1, Rhoh, Rhox7a, Rhox8, Rhpn2, Ric3, Rida, Rimkla, Rims2, Rin1, Ripk3, Ripply1, Rnase4, Rnf130, Rnf138rt1, Rnf144b, Rnf150, Rnf182 (PMID 37682722)
- Rnf186, Rnf212, Rnf217, Rnf222, Rnf223, Ros1, Rpl37rt, Rprm, Rptn, Rragd, Rrm2, Rrp36, Rsph4a, Rsph9, Rtl3, Rtn4r, Rtp1, Runx1t1, Rxfp1, Rxfp2, S100a3, S100a5, S100a8, S1pr5, Samd11, Samd5, Sapcd1, Sapcd2, Scamp3, Scd4, Scel, Scg5, Scgn, Scn2b, Scn3a, Scn4b, Scnn1a, Scube1, Scube3, Sdc2, Sdc4, Sdcbp2, Sdr9c7, Sdsl, Sec14l3, Sec16b, Sectm1a, Sectm1b, Sel1l3, Selenbp1, Selenbp2, Selenop, Sema3b, Sema3c, Sema3d, Sema4a, Serpina11, Serpina1a, Serpina1b, Serpina1c, Serpina5, Serpinb11, Serpinb1a, Serpinb6a, Serpinb6d, Serpind1, Serpine2, Serpinf1, Serpinf2, Sfmbt1, Sfrp4, Sfrp5, Sft2d2, Sftpc, Sftpd, Sgk3, Sh2b3, Sh2d2a, Sh2d4a, Sh2d4b, Sh3yl1, Shank2, Shc2, Shc3, Shcbp1l, Shisa3, Shisa8, Sigirr, Siglec15, Sik3, Sirpa, Sirpb1a, Ski, Sla, Slc10a6, Slc12a5, Slc13a3, Slc13a5, Slc16a11, Slc16a12, Slc16a9, Slc17a2, Slc17a8, Slc17a9, Slc18a1, Slc1a1, Slc20a2, Slc22a2, Slc22a23, Slc22a6, Slc23a3, Slc23a4, Slc24a3, Slc26a5, Slc26a7, Slc27a2, Slc27a3, Slc27a5, Slc28a1, Slc28a3, Slc2a2, Slc2a5, Slc30a10, Slc34a2, Slc34a3, Slc35e4, Slc35f4, Slc35g1, Slc37a4, Slc38a1, Slc38a6, Slc39a10, Slc39a5, Slc39a8, Slc40a1, Slc43a2, Slc44a4, Slc47a1, Slc4a4, Slc51a, Slc51b, Slc5a1, Slc5a3, Slc5a6, Slc6a15, Slc6a17, Slc6a18, Slc6a19, Slc6a19os, Slc6a6 (PMID 37682722)
- Slc7a14, Slc7a15, Slc7a9, Nherf2, Slc9b2, Slco4c1, Slco5a1, Slfn4, Slit3, Slpi, Smad9, Smco4, Smim22, Smim24, Tzmp1, Smlr1, Smoc2, Smpd1, Snai3, Sntb1, Snx10, Snx20, Snx32, Snx8, Soat2, Sorbs2, Sorcs1, Sowahb, Sox5, Spaca3, Spaca7, Spag6l, Spatc1l, Spats2l, Spef2, Spink1, Spink8, Spinkl, Spint1, Spns2, Spon1, Spp2, Sprn, Sprr1a, Sprr2a1, Sprr2a3, Spsb4, Sptb, Sptbn5, Sqor, Srebf2, Srgn, Srpx, Srrm3, Srrm4, Ssc5d, Ssu2, St14, Stard4, Stard8, Stbd1, Stc2, Steap1, Steap2, Stim1, Stk32a, Stk32b, Stk32c, Stmn4, Stra6l, Stx1a, Stxbp6, Sugct, Sulf1, Sult1d1, Sult5a1, Sval2, Aoc1l3, Svs3a, Syna, Synb, Sync, Syne4, Synj2, Synm, Sypl2, Syt14, Syt16, Sytl3, Sytl4, Sytl5, Tac2, Taf9b, Tafa4, Tal2, Taok3, Tas1r2, Tbc1d2b, Tbx1, Tbx4, Tcaf2, Tcea3, Tceal7, Tcf24, Tchh, Tchhl1, Tcp11, Tcp11l1, Tdpoz4, Tdrd1, Tdrd12, Tdrp, Tekt1, Tekt2, Tekt5, Tent5b, Tesk2, Tex13b, Tfap2e, Tfcp2l1, Tfec, Tfpi2, Tfrc, Tgfa, Tgm3, Tgm5, Them6, Thy1, Timd2, Tinag, Tle6, Tll1, Tlr1, Tlr4, Tm4sf5, Tm6sf2, Tmc1, Tmed6, Tmem114, Tmem117, Tmem121, Tmem150c, Tmem151a, Tmem169, Tmem171, Sting1, Tmem176a, Tmem178b, Tmem200c, Tmem217 (PMID 37682722)
- Tmem221, Tmem240, Tmem252, Tmem253, Tmem278, Cdc50b, Cdc50c, Tmem35a, Tmem51, Tmem52b, Tmem87a, Tmem91, Tmie, Tmod1, Tmprss11g, Tmprss13, Tmprss2, Tmprss4, Tmsb15b1, Tmsb15l, Tnc, Tnfaip8, Tnfrsf11b, Tnfrsf12a, Tnfrsf13b, Tnfrsf26, Tnfrsf4, Tnfrsf8, Tnfsf9, Tns4, Tnxb, Tomt, Tpbgl, Tph1, Tppp, Tppp3, Trank1, Trem1, Trem2, Trf, Trhr2, Trim15, Trim16, Trim17, Trim30b, Trim30d, Trim40, Trim47, Trim5, Trim61, Trim72, Trmt6, Trnp1, Trpc4, Trpv1, Trpv5, Trub2, Tsacc, Tspan13, Tspan32, Tspan8, Tspyl5, Tst, Ttc22, Ttc39b, Ttll10, Ttll8, Ttpa, Tub, Tubal3, Tuft1, Txk, Txndc2, Txnip, Uap1l1, Uchl1, Ugt1a6a, Ugt1a6b, Ugt1a7c, Ugt1a9, Ugt2b36, Ugt3a1, Ulbp1, Unc5cl, Unc80, Upk2, Upk3b, Upk3bl, Urah, Usp31, Usp43, Usp44, Usp51, Usp53, Uts2b, Vav3, Vdr, Vgll3, Vgll4, Vmn2r96, Vmp1, Vnn1, Vopp1, Vpreb3, Vsig1, Vsig8, Vsnl1, Vtn, Vwa2, Vwa5b2, Vwa7, Vwc2, Vwce, Wfdc17, Wfdc2, Wfdc21, Wfdc3, Wnk4, Wnt10a, Wnt4, Wnt6, Wnt7a, Xaf1, Xkr4, Xkr5, Xkr6, Xkr9, Ypel4, Zbtb32, Zbtb8b, Zc3h12c, Zdhhc19, Zfhx4, Zfp112, Zfp185, Zfp33b, Zfp367, Zfp385b, Zfp385c, Zfp469, Zfp57, Zfp711, Zfp853, Zfp941, Zfp967, Zfp981, Zfyve26, Zic2, Zic4, Zranb3 (PMID 37682722)
- Zscan26, Zscan30 (PMID 37682722)
- Abca13, Abca4, Abcb1a, Acaca, Acnat1, Acsm1, Adamts20, Adgrv1, Adprm, Adra2b, Afap1, Ahi1, Akap5, Alg13, Allc, Ankrd29, Ano3, Ano5, Anp32b, Apol6, Apol7d, Apold1, Arid4b, Armc3, Arpp21, Asb4, Asic4, Astn1, Asxl3, Atoh8, Atp8b5, Aurkaip1, Awat1, Bard1, Barhl2, Bcl11a, Best3, Bglap3, Blmh, Bmp15, Bpifa6, Brd3, Btbd18, C1ql3, C2cd2, C9, Cables1, Cadps, Calhm4, Camk2n1, Caprin2, Ccar1, Ccdc191, Ccdc30, Ccdc7a, Ccr4, Cdh9, Cdk5, Ceacam10, Cerkl, Cfdp1, Cib1, Clca4a, Cldn19, Clec4b1, Cnpy1, Cntnap5b, Col19a1, Col4a4, Col9a1, Coq9, Cox17, Cox4i1, Cpa4, Cpb1, Cplx4, Crispld1, Csmd1, Csmd3, Csnk1g2, Cst6, Cstdc1, Ctcfl, Ctnna3, Ctrcos, Cwf19l2, Cxcl12, Cygb, Cyp26b1, Cyp2d11, Dab1, Dcaf8l, Dcc, Dcdc2a, Dclre1a, Dclre1c, Dcstamp, Ddx55, Defb2, Defb28, Dio2, Dlgap4, Dlx6, Dmtn, Dnah11, Dnah6, Dnm3os, Dohh, Dpt, Dsg3, Dusp15, Ears2, Eda, Eddm3b, Eef1a2, Efcab12, Efna5, Eif5b, Elovl4, Siral2, Fam163a, Fam3d, Fam78b, Fbn2, Fbxo47, Fer1l4, Fgf10, Fgf8, Fkbp2, Flicr, Foxp1, Frg1, Fsd2, G6pc2, Gabrb2, Gad2, Galnt13, Garem2, Gcnt3, Gen1, Gimd1, Gja1, Gnat3, Gnl1, Gpc5, Gpr12, Gpr158, Gpr171, Grm6, Gsap (PMID 36209798)
- Gtf2a1, Gtf2h5, H2az2, H2bl1, Hapln1, Hapstr1, Hdgfl1, Hdgfl2, Hdx, Hephl1, Hes1, Hoxc13, Hprt1, Hspb9, Hunk, Ido2, Ifitm3, Igf2bp1, Igfals, Il36b, Insyn2a, Itga8, Itgb8, Jakmip2, Kcnb2, Kcnq1ot1, Kctd4, Kif15, Kif7, Kin, Kl, Klhl31, Klhl32, Kmt5c, L3mbtl4, Lama3, Lhfpl3, Lhx3, Lix1, Lmx1a, Lrrc15, Lrrc46, Lrrc4c, Lrrtm2, Lrrtm3, Ltf, Luc7l3, Mageb16-ps1, Map3k20, Mcrip1, Mdga2, Med12l, Meis1, Mgp, Mir1954, Mir5098, Mir682, Mkx, Mob2, Moxd1, Mphosph8, Mrgprb3, Mrpl1, Mrpl54, Msto1, Mterf1b, Mtx2, Muc15, Myot, Myt1, Naca, Nav3, Nbl1, Ncam1, Ncmap, Neto2, Neu3, Nfia, Nfib, Nkain2, Nkx3-1, Nmnat2, Noc3l, Npas3, Nppb, Nr2f2, Nrtn, Nrxn1, Nucks1, Nvl, Nwd2, Oaz3, Omd, Oosp3, Opn1sw, Or4c11, Or52ae9, Or5p61, Or6c212, Or7e169, Or8g50, Or9s18, Osbp2, Osbpl3, P2rx1, P2ry1, Pabir2, Pabpn1, Pak3, Pak5, Pax5, Pcdh10, Pcdh11x, Pdia6, Pdzd8, Peg10, Pgrmc2, Phkg1, Phlda2, Pigt, Pik3c2g, Platr10, Pld5, Plxna4, Pnisr, Pnliprp1, Pnpla3, Polr1g, Pom121l12, Pou3f2, Ppfia2, Ppp1r3a, Ppp4r1l-ps, Prdm9, Prl, Prom2, Prtg, Psma5, Psmd9, Psme3ip1, Pth2r, Ptpa, Ptprr, Pttg1ip2, Ptx3, Ramp1, Rasgef1a, Rbfox3, Rbm25, Rcc1 (PMID 36209798)
- Rcn3, Rdh16, Reg1, Reln, Rfpl4, Rgs17, Rgsl1, Rinl, Rn45s, Rnf17, Robo2, Rpl24, Rpl39, Rpl41, Rps14, Rps20, Rsl24d1, Runx3, Sall4, Samd4, Sarm1, Scgb2b26, Scn2a, Scn8a, Scn9a, Selenov, Sema3a, Sema3e, Semp2l1, Serpinb9g, Sfmbt2, Sgo2a, Shfl, Siah1a, Six4, Skint6, Slc13a4, Slc16a4, Slc18a3, Slc18b1, Slc1a2, Slc22a22, Slc22a3, Slc26a4, Slc2a7, Slc39a12, Slc5a11, Slc6a1, Slco1c1, Slco6d1, Sltm, Slx, Smap1, Smarcd3, Smco1, Smok3a, Snap25, Snhg4, Snord65, Snrnp70, Sox11, Spata24, Spem2, Spink13, Spink14, Spink5, Spink6, Spint2, Spint3, Spmip11, Sqle, Srpk2, Srsf4, St18, Stard10, Styk1, Svopl, Swi5, Sycp1-ps1, Sytl2, Taf15, Tafa1, Tafa2, Tbc1d17, Tcea2, Tcf7l2, Tcl1, Tenm2, Terf1, Tet1, Tfap2c, Tg, Tigd3, Tle1, Tll2, Tmem205, Tmem229b, Tmem44, Tmod2, Tmprss11a, Tmprss11d, Tmprss11f, Tnfrsf21, Tnrc6a, Tph2, Trhde, Trib2, Trim43c, Trpc1, Trpm3, Trpm8, Trps1, Tsbp1, Tslp, Tssc4, Tssk6, Ttn, Twf1, Ube2r2, Ubfd1, Ufd1, Ugt3a2, Ugt8a, Unc5d, Unc79, Upf3b, Uqcr10, Ush1c, Ush2a, Usp2, Usp36, Wbscr25, Wfdc10, Wfdc15b, Wnt5a, Ybey, Zan, Zbtb26, Zcrb1, Zfp462, Zfp58, Zfp697, Zfp872, Zfp939, Zfp947, Zfp957, Zfp985, Zgrf1, Zim3, Zmat4 (PMID 36209798)
- Znrd2, Zpld1 (PMID 36209798)
- Abca9, Abhd15, Acot1, Adgrl2, Agmo, Arhgef37, Arl5c, Asah2, Atrn, Bcl6, C5ar1, Camp, Ccl24, Ccr2, Ccr5, Cd163, Cd177, Cd93, Chil3, Clec4a1, Clec4a2, Clec4a3, Crybg1, Cx3cr1, Dennd5a, Dram2, Dst, Dynlt1a, Fcrl2, Fgd4, Frmd4b, Gda, Gpr132, Gpr141, H2-D1, Hif3a, Hpgd, Ifi27l2a, Ifitm2, Ifitm6, Inpp4b, Irak4, Irf8, Itm2b, Klf9, Lancl3, Lpcat2, Lpin2, Lpxn, Ly6c2, Mcam, Mctp1, Mmp27, Mmp8, Mtus1, Nacc2, Ngp, Nhsl2, Olfm4, Ophn1, P2rx7, P2ry12, Peli2, Penk, Per1, Pglyrp1, Pi16, Prom1, Prss16, Pygl, Rab8b, Rassf2, Rcbtb2, Rcsd1, Retnla, Rnd3, Rnf169, Rps18-ps3, S1pr1, Sec14l1, Sema6b, Serpinb8, Sh3d19, Shb, Siglec1, Sirpb1b, Sirpb1c, Slc16a3, Slc16a7, Slc9a9, Slco2b1, Slfn3, Smagp, Smap2, Snta1, Ssh2, Stab1, Stard7, Stfa1, Stfa2l1, Stfa3, Stom, Syn1, Tbc1d4, Tbc1d8, Tbkbp1, Tifab, Tlr7, Tlr8, Tsc22d3, Ulk2, Ust, Vcan, Vsir, Wnk1, Wwp1, Zbtb20, Zbtb7b, Zdhhc14 (PMID 39515575)
- Abl1, Adam19, Adamts1, Ago1, Ahr, Anapc1, Anapc2, Anapc4, Ankrd1, Bak1, Baz1b, Bcl2l1, Bcl2l12, Brms1, Casp6, Casp8ap2, Cav1, Cav2, Cbx3, Cbx8, Ccna2, Ccnb1, Ccng1, Cd70, Cdc16, Cdk1, Cdkn2b, Cenpa, Chfr, Csf1, Cyb5r2, Dap3, Dffb, Dnpep, Dpp3, Efnb1, Eif2b4, Eif4a2, Eif4a3, Ephb4, Ercc5, Fadd, Faim, Fancg, Foxs1, Fst, Gadd45g, Gmnn, H1f0, H2ax, Id1, Id3, Inhbb, Irf3, Itgb5, Klf2, Lpar6, Ltbp2, Mad2l1, Mapk7, Mcm7, Mertk, Mmp11, Mmp14, Mmp2, Mrpl15, Mrpl2, Mrpl22, Mrpl39, Mrpl43, Mrps17, Msh6, Mus81, Mybl1, Ndufaf1, Nedd9, Nek4, Nek9, Nfkbia, Nr2f1, Nr2f6, Pdgfa, Pdgfrb, Plk1, Poll, Ppm1g, Prpf4b, Psmg2, Pten, Ptger4, Rad50, Rad51, Serpine1, Shprh, Siva1, Smad5, Tcf7, Tgfb3, Thbs1, Tnfrsf1a, Tnfsf11, Tob1, Tor1a, Trp53, Vhl, Xrcc1, Xrcc6, Zw10 (PMID 16014739)
- Ano1, Apcs, B3galt1, Camk2d, Ca2, Cd24a, Cfap69, Cfh, Chrm3, Cldn2, Cpb2, Crip1, Crybb3, Ctsc, Cyp2c70, Dmbt1, Eeig2, Fam25a, Fgb, Fgl1, Fndc3b, Fut8, Gas6, Glis3, Gnat1, Grid2, Hbegf, Hnf4g, Hp, Hpx, Il13ra1, Itih3, Itih4, Junb, Krt19, Lamb1, Lcn2, Ldha, Litaf, Lrg1, Ly6d, Mid1, Mt1, Mt2, Mvp, Neat1, Nnmt, Orm1, Orm2, Pld1, Prg4, Prkca, Prtn3, Rad51b, Reg2, S100a6, S100a9, S100g, Saa1, Saa2, Saa3, Scara5, Sdf2l1, Serpina7, Slc10a2, Slc26a3, Slc3a1, Smpd3, Snhg18, Socs3, Socs5, Steap4, Tacc2, Ugt2b37 (PMID 33933676)
- Anln, Aspm, Aurka, Birc5, Ccnb2, Ccne2, Ccnf, Cdc25c, Cdca3, Cdca8, Cdkn3, Cenpe, Cenpf, Cenph, Cep55, Cip2a, Ckap2, Ckap2l, Depdc1a, Depdc1b, Dlgap5, Ect2, Ercc6l, Esco1, Gas2l3, Hemgn, Kif11, Kif18a, Kif20a, Kif22, Kif2c, Knstrn, Kntc1, Melk, Mis18bp1, Mxd3, Ndc80, Neil3, Nek2, Nuf2, Nusap1, Prc1, Sgo1, Shcbp1, Spag5, Spc24, Stil, Tmpo, Tpx2, Ttk, Ube2c (PMID 17998272)
- Abhd17a, Agtr1a, Arpc1a, Baat, Becn1, Bhlhe40, Cdk16, Creb3l3, Ctdsp2, Ddit4, Exoc4, Fga, Fgf21, Fgg, Fntb, Glul, Gna11, Icam1, Insig2, Itpk1, Klf10, Mbl2, Mkrn1, Nras, Pabpc4, Pcbp4, Plat, Plin5, Polr3gl, Rabl6, Rps27, Senp2, Serpina10, Sgk1, Slc25a20, Slc25a39, Tbl1xr1, Tdg, Tenm3, Tnfaip3, Wdr4, Wtip (PMID 25270620)
- Acly, Akt1, Apoe, Bcl2l11, Cd36, Cdc20, Cebpa, Cflar, Dgat1, Egfr, Hdac3, Hnf4a, Hras, Hsp90b1, Igf2r, Jun, Kat2a, Kat2b, Mad2l2, Mafg, Map2k3, Mxi1, Nfe2l2, Nr1h2, Nr1h3, Nr1i2, Nr1i3, Numa1, Pcyt1a, Pdia3, Pin1, Rae1, Raf1, Rangap1, Rxra, Saa4, Scd1, Sod1, Tnfsf10, Traf4, Xbp1 (PMID 19822182)
- Actb, Anxa2, Card19, Caskin1, Cavin1, Cavin3, Ccnd1, Cd81, Clpx, mt-Co2, mt-Co3, Dnajc14, Emp3, Ezr, Gpc3, H19, H2-Ab1, Hba-a2, Hmox1, Hspa8, Hsph1, Krt7, Krt8, Lgals3, Mir142hg, Mitd1, Pdpn, Pgam1, Plp2, Ppp1r15a, Prl8a6, Srsf5, Tpk1, Tspo, Uchl3, Vim, Zbtb10, Zbtb8a (PMID 39095385)
- Cdk9, Coq4, Cox19, Det1, Dimt1, Fastkd2, Fh1, Gtf3c2, Gtpbp3, Htra2, Hus1, Ifrd2, Jagn1, Mmachc, Mrpl19, Mrps23, Mrps25, Ndc1, Polr1b, Polr3e, Pprc1, Ptges2, Rabl2, Rpl7l1, Slc7a6os, Snhg3, Taf1d, Tars2, Timm10, Tmem69, Trp53rkb, Tsen2, Tsfm, Tysnd1, Tyw3, Yju2, Zdhhc6, Zscan22 (PMID 20883709)
- Cela3b, Clps, Golph3, Gpm6a, Lox, Mir10b, Mir1197, Mir1306, Mir130b, Mir148b, Mir15a, Mir181c, Mir1839, Mir19a, Mir212, Mir216a, Mir216b, Mir217, Mir22, Mir30b, Mir30c-1, Mir331, Mir3470b, Mir362, Mir449a, Mir455, Mir466e, Mir494, Mir503, Mir669d, Mir691, Mir696, Mir712, Mir744, Prss2, St6galnac3, Zg16 (PMID 32068019)
- Aldh2, Ccn1, Col1a1, Col1a2, Col3a1, Col4a1, Col6a2, Col6a3, Cpxm1, Dbp, Dusp1, Egr1, Eln, Erdr1x, Fbln1, Fbn1, Fkbp10, Fos, Fstl1, Gdf10, Has2, Hlf, Lum, Map4k4, Mfap5, Muc5b, Nr4a2, Pcolce, Reg3g, Rgs2, Scgb3a1, Sparc, Clec3b (PMID 18812580)
- Akr1b7, Arrdc3, Bend4, Btnl10, Ccl21a, Ccr7, Chst10, Cybrd1, Depp1, Fech, Glra3, H2-Q2, Hamp2, Hbb-bs, Iqank1, Klrc1, Nodal, Pcdhgc5, Pet117, Prss12, Ptk6, Shoc1, Slc15a2, Trpm6, Trpt1, Tspan15, Zbtb42 (PMID 39232337)
- Akr1c18, Akr1c6, Ca5a, Cyp2e1, Cyp2f2, Cyp3a25, Cyp4a10, Cyp4a14, Defb1, Fetub, Fn1, Hsd11b1, Igfbp1, Igfbp2, Inmt, Krt23, Mug1, Mug3-ps, Pck1, Pon1, Serpina1d, Serpina3c, Serpina3k, Serpina3m, Serpina3n, Slco1b2, Ugt1a1 (PMID 17350061)
- Aacs, Abca6, Adcy9, Adgre1, Adgre4, Bmp5, Chp2, Clec14a, Cyp2b10, Dop1b, Garre1, Klf12, Mpzl2, Mylip, Ndst1, Nr3c2, Pdxk, Per2, Plpp1, Rab11fip2, Rapgef5, Sdc3, Sik2, Sorbs1 (PMID 35202923)
- Acat1, Apob, Apoc3, Ctsa, Ctsb, Ctsd, Ctsh, Ctsl, Ctso, Ctss, Ctsz, Dab2, Galns, Gla, Glmp, Hmgcs2, Hyal5, Lipa, Man2b2, Mcoln3, Neu1, Npc1l1, Slc46a3, Tmem9 (PMID 37668303)
- Casp1, Chuk, Ikbkb, Lbp, Ly96, Map2k1, Map2k4, Map3k7, Mapk1, Mapk14, Mapk8, Mefv, Myd88, Naip1, Nfkb1, Nlrc4, Pik3ca, Rac1, Ripk1, Tlr5, Traf6 (PMID 31233874)
- Abcf1, Ccl1, Ccl17, Ccl6, Ccr8, Crp, Cx3cl1, Cxcl1, Cxcl10, Cxcl13, Cxcl5, Il15, Il18, Il1a, Il1r1, Il1r2, Il20, Il36a, Il6ra, Tollip (PMID 21911445)
- Abcb1b, Abcg1, Abcg5, Abcg8, Alas1, Cpt1a, CYP2A6, CYP3A5, CYP4A11, Cyp7a1, Fmo2, Foxo1, Gsta5, Pik3cb, Ppargc1a, Scarb1, Tnfrsf1b, Ucp2 (PMID 31532247)
- Col14a1, Col5a1, Col5a2, Echs1, Myh10, Myh6, Myl6b, Pdk4, Rab4a, Sim1, Slc22a4, Slc6a9, Tnnt2 (PMID 31170414)
- Acad9, Acadm, Acads, Acadvl, Acsl1, Acsl4, Acsl5, Cpt1c, Crat, Hadh (PMID 38359550)
- Alas2, Angpt4, Ear1, Ear2, Hba-a1, Igh-VJ558, Igk-V28, Jchain, Ppbp, St8sia4 (PMID 17682005)
- Atp5f1d, Atp5mc1, Cox5b, Cox6c, Cyc1, Idh1, Ndufa7, Ndufb6, Pdk2, Uqcrc1 (PMID 38685555)
- Bmp4, Cd34, Gata1, Gata2, Klf1, Mllt3, Pbx1, Rhag, Runx1, Tal1 (PMID 35961411)
- Ell3, Gpam, Hao2, Hmgcr, Mterf2, Phf20, Pla2g2a, Tef, Tpm2 (PMID 22700541)
- Acaa2, Acacb, Acadl, Cpt2, Fasn, Hadha, Lipe, Pnpla2 (PMID 37691128)
- Bag1, Casp8, Cat, Cyp2j5, Cyp7b1, Gjb2, Gsr, Itgb2 (PMID 14691202)
- Cyp11a1, Cyp17a1, Ehmt2, Hsd17b3, Kdm3a, Star, Suv39h1, Suv39h2 (PMID 28414027)
- Mir145a, Mir199b, Mir214, MIR2278, Mir325, Mir383, Mir448, Mir9-1 (PMID 24896083)
- Acat2, Acat3, Acsl3, Adh1, Adh7, Cyp2u1, Cyp4a12a (PMID 38906090)
- Acta1, Alb, Creb5, Pde3a, Pxn, SERPINA1, Ttr (PMID 26674514)
- Adck5, Arl4d, Aspg, Banp, G0s2, Hyi, Ptpn22 (PMID 33145626)
- Bax, Ercc6, Mutyh, Ogg1, Polb, Sod2, Xpc (PMID 17558810)
- Acan, Bglap, Epyc, Runx2, Sox9, Spp1 (PMID 28206643)
- Ace, Ddx25, Hmgb2, Pgk2, Prm1, Xpo1 (PMID 32991915)
- Myf5, Myod1, Neurod1, Neurog1, Neurog2, Pax3 (PMID 22641621)
- Apex1, Msh2, Pcna, Ung, Xrcc4 (PMID 25787150)
- Clock, Ep300, Kif4, Notch1, Postn (PMID 30130555)
- Cyp1a2, Igf2, Igfbp5, Sult2a1, Ugt1a2 (PMID 17451858)
- Cyp1b1, Cyp21a1, Cyp2b9, Cyp3a13, Por (PMID 11353140)
- Gata3, Ifng, Il10, Il4, Ocln (PMID 36100822)
- Il6st, Klf4, Lifr, Sox2, Stat3 (PMID 28370166)
- Abcc1, Abcc2, Aqp9, Gstt1 (PMID 29108910)
- Apoa1, Apoa4, Gsto1, Mok (PMID 17450228)
- Atoh1, Defa1, Lgr5, Tff3 (PMID 33957193)
- Cfd, Lpl, Plin2, Srebf1 (PMID 23221991)
- Cldn5, Foxp3, Il17a, Tgfb1 (PMID 36435854)
- Ddx3y, Hsd17b1, Lhcgr, Shbg (PMID 30189373)
- Grin1, Grin2a, Grin2b, Srr (PMID 31712840)
- Map1lc3b, Mtor, Rptor, Sqstm1 (PMID 38387523)
- Abca1, Fabp4, Pltp (PMID 21512104)
- Alox12, Cyp1a1, Pla2g4a (PMID 25065748)
- Bdnf, Drd1, Htr5b (PMID 33706700)
- Bhmt, Igf1, Krt18 (PMID 15276417)
- Mef2c, Myog, Ptgis (PMID 20965206)
- Pparg, Slc2a4, Sod3 (PMID 21396911)
- Snai1, Tgfb2, Tgfbr3 (PMID 23732083)
- Adipoq, Lep (PMID 34968464)
- Ascl1, Shh (PMID 25448440)
- Cd55, Ets1 (PMID 16322246)
- Ctnnb1, Lef1 (PMID 27158593)
- Cyp26a1, Socs2 (PMID 28283972)
- Ddc, Slc18a2 (PMID 23283970)
- G6pc1, Sirt1 (PMID 25610880)
- Gli2, Sfrp2 (PMID 20179202)
- Irs1, Irs2 (PMID 22285432)
- Lig1, Lig3 (PMID 20643705)
- Mapt, Tubb5 (PMID 23022324)
- Msx1, Sox10 (PMID 26024302)
- Nppa, Pgrmc1 (PMID 38266874)
- Rorc, Tbx21 (PMID 28843991)
- Th, Txn1 (PMID 19121333)
- Acta2 (PMID 26438402)
- Atg3 (PMID 30097599)
- Bcl2 (PMID 30195209)
- Cdkn1a (PMID 11812925)
- Cdkn2a (PMID 22733434)
- Dgat2 (PMID 25155036)
- Gck (PMID 38185084)
- Gpx1 (PMID 30934151)
- Gpx4 (PMID 39653196)
- Hsp90ab1 (PMID 18996350)
- Mafa (PMID 29905828)
- Map2 (PMID 22131109)
- Pebp1 (PMID 27255443)
- Pik3r1 (PMID 39111240)
- S100a4 (PMID 30562058)
- Slc17a6 (PMID 29748927)
- Slc2a1 (PMID 25576766)
- Slc2a3 (PMID 26876454)
- Tnf (PMID 32760496)
- Tnfaip6 (PMID 39490100)
- Vegfa (PMID 38148432)

Sodium arsenite results in increased expression of mRNA:
- 9930111J21Rik2, A1cf, Aanat, Aatk, Abca17, Abcc10, Abcg8, Abo, Acacb, Ache, Acsm4, Acss2, Adad1, Adam39, Adarb2, Adcyap1r1, Add2, Adgrb1, Adhfe1, Adora1, Adrb3, Aff3, Aifm3, Ajap1, Akap6, Ankmy1, Ankrd53, Ankrd66, Ano2, Ano4, Ano7, Aox2, Aox4, Apex2, Aqp11, Aqp4, Arhgap30, Arhgef19, Arl14, Arl14epl, Odad2, Armh2, Bmal2, Arsk, Art3, Asb15, Astn1, B3gnt4, Baiap2l2, Bbs2, Bcl11a, Bcl11b, Bcl3, Birc7, Brinp1, Brox, Btg4, C1ql3, C1qtnf6, C1qtnf9, C1rl, Cabp1, Cabs1, Cacna1a, Hpca, Cacna1i, Cacna2d2, Cacna2d3, Cacng5, Cacng8, Calr, Camp, Capn13, Casr, Cass4, Catspere1, Catspere2, Ccdc13, Ccdc172, Ccdc188, Ccdc194, Ccdc39, Ccl22, Ccl27b, Ccl5, Ccnd2, Cd177, Cd19, Cd226, Cd59b, Cd8a, Cdh15, Cdh23, Cdkl5, Ceacam10, Ceacam11, Ceacam13, Ceacam14, Ceacam3, Ceacam5, Cenpl, Cep70, Ces2c, Cfap144, Cfap70, Cgas, Cgref1, Chd7, Chrm5, Chst5, Chst9, Chtf18, Cisd3, Clcnka, Clstn3, Cnga1, Cntn2, Cntnap4, Coa4, Col26a1, Col6a6, Pou2af3, Colec12, Cox4i2, Cpa2, Cpne5, Cpxm1, Creb3l4, Creg1, Creg2, Crlf1, Crxos, Ctf2, Cthrc1, Cts3, Cts6, Ctsj, Ctsm, Ctsq, Ctxn3, Cux2, Cyp2c55, Cyp3a57, Cyp46a1, Cypt12, Cyren, Dact1, Dazl, Dbpht2, Dcst1, Dcst2 (PMID 37682722)
- Dct, Ddost, Ddx25, Ddx4, Ddx43, Derl3, Dhh, Diras2, Dlgap1, Dlgap3, Dll1, Dmgdh, Dna2, Dnah11, Dnah7b, Dnajb11, Dock3, Dok5, Aoc1l2, Aoc1l1, Dppa1, Duxbl1, Dzank1, E2f7, Eaf2, Efhc1, Egflam, Eif3j1, Elobl, Emilin1, Enpp7, Epha7, Erich6, Erp29, Etv3l, Etv4, Evx1, Exo1, Fads2, Fam174b, Fam217a, Fam221b, Fam229b, Sack1c, Fanca, Fank1, Fat3, Fbln1, Fbln7, Fbxl21, Fbxo16, Fbxo44, Fbxw13, Fbxw27, Fcrla, Fhl4, Fkbp11, Fmod, Fmr1nb, Fndc4, Foxi3, G6pc1, Gabrr1, Gal, Garin1b, Gata5, Gbp11, Gch1, Gfra3, Ggct, Ggt1, Ghrh, Gins1, Gjb3, Gjc2, Gkn1, Glb1l3, Glra1, Glt1d1, Gne, Gngt2, Golt1a, Gp2, Gpat2, Gper1, Gpihbp1, Gpr156, Gpr158, Gpr3, Gpr82, Gpr83, Gria4, Grin2c, Grm4, Gstm6, Gucy1b2, Gulo, H1f1, H2ac15, H2bc13, H2bc8, H2-T24, Hapln4, Hba-x, Hbb-y, Hddc3, Hebp2, Hecw1, Hesx1, Hipk4, Hmgcs2, Hmx3, Homer2, Hoxc8, Hsd17b2, Hsd3b6, Hsp90b1, Htr1d, Hvcn1, Hyou1, Ibsp, Ido1, Ifit3b, Igsf1, Igsf10, Iho1, Il18, Il19, Il23r, Il27ra, Il9r, Impg2, Inca1, Inka2, Insc, Irx1, Isl2, Isx, Isyna1, Itga9, Jaml, Katnal2, Kcnb2, Kcnc1, Kcnh1, Kcnh6, Kcnip1, Kcnk12, Kcnk18, Kcnk7 (PMID 37682722)
- Kcnmb3, Kcnv2, Kcp, Kctd7, Khdc1b, Klf12, Klk1b27, Klk6, Klk7, Klk8, Klra7, Klrd1, Krt25, Krt33a, Krtap4-13, Lcn4, Lefty1, Lepr, Lhfpl5, Lhx4, Lhx5, Lhx6, Lingo1, Lipn, Lipo2, Lmod2, Lrr1, Lrrc18, Lrrc27, Lrrc34, Lrrc51, Lrrc71, Lrrc73, Lrrn2, Lrrn4, Ly6h, Ly6i, Lypd11, M1ap, Macrod2, Magea6, Mageb18, Magee2, Manf, Map3k21, Masp2, Mastl, Mbl2, Saxo6, Meiob, Melk, Meox2, Slc68a2, Mfsd2a, Mgarp, Mgat4a, Miox, Mmel1, Mmp1a, Morc1, Morn3, Mov10l1, Mpp2, Mpp4, Mroh4, Mroh8, Msx1, Msx3, Mtcl1, Mthfd2l, Myh4, Myl10, Mymk, Mypn, Nat8f7, Nbas, Neurog2, Nkain3, Nmur1, Noct, Nphs2, Npy4r, Nr1i2, Nr4a3, Nrg2, Nrg4, Nrn1, Nrp, Nsg2, Nucb2, Nudcd3, Nudt4, Nuggc, Numb, Nup210l, Nxf2, Nxnl2, Nxpe2, Nxph4, Olig1, Onecut3, Otc, Oxt, P2ry1, P3h1, P4ha2, Pacsin2, Padi3, Pate14, Pax6, Pcdha12, Pcdhb10, Pcdhgc4, Pcsk1n, Pcyt1b, Pdcd1, Pde4c, Pde6a, Pdgfra, Pdgfrl, Pdia3, Pdia4, Pdia5, Pdia6, Pgbd1, Pgc, Phf11c, Phyhd1, Pi16, Pipox, Pira7, Pitx1, Pla2g7, Plekhs1, Plpp5, Plppr3, Plxna4, Pold1, Polr3h, Ankrd69, Ppef2, Ppp1r3a, Pramel1, Prdm16, Prdx4, Prickle4, Prl2b1, Prl3a1, Prl3c1, Prl5a1 (PMID 37682722)
- Prl7a1, Prl7a2, Prl8a1, Prl8a6, Prl8a8, Prl8a9, Prlhr, Procr, Prox1, Prss12, Prss16, Prss39, Prss48, Psd2, Psg16, Psg18, Psg19, Psg21, Psg23, Psg25, Psg26, Psg27, Psg29, Psrc1, Ptprcap, Pycr1, Qrfprl, Rab27a, Rab39b, Rad51, Rad54b, Rad9b, Raet1e, Ralgps2, Ramp2, Rap1gap, Rasl10b, Rbmxl2, Rcn3, Rd3, Reep6, Rftn1, Rfx8, Rgs6, Rgs9bp, Rhbg, Rhox10, Rhox4c, Rimbp2, Rnf207, Rpl10l, Rpn2, Rtn4rl1, Rtp3, S100b, Saa1, Sbk3, Scara5, Scg3, Scimp, Scn1a, Sdf2l1, Sec31b, Sec61b, Sema4d, Sepsecs, Serf1, Serpina3g, Serpinb12, Serpinh1, Serpini1, Setbp1, Sfrp1, Sgo1, Sgpp2, Sh3bp5, Sil1, Ska3, Slc18a2, Slc22a17, Slc25a13, Slc30a8, Slc4a11, Slfn14, Slfn3, Slfnl1, Slit1, Smco3, Smim38, Snrpn, Sod3, Sox11, Sox3, Sp5, Spaca9, Spag17, Sparcl1, Spdya, Speer4d, Sphkap, Sprr2b, Spz1, Srgap1, Ssbp4, Sspo, Sstr2, Ssxb1, St3gal5, St8sia2, Stmn2, Stox2, Stra6, Styxl2, Susd3, Svs5, Syn3, Syndig1l, Syngap1, Syt8, Tacr1, Tafa2, Tbx6, Tcf15, Tcfl5, Tcp10b, Tdrkh, Terb1, Tescl, Tex35, Tgif1, Thrsp, Ticrr, Timp4, Tm9sf1, Tmco5b, Tmem108, Tmem132c, Tmem139, Tmem26, Tmem40, Tmem45a2, Tmem74b, Tnni2, Tox2, Tpbpa, Tpbpb, Trarg1, Trib2, Trim36, Trim43a (PMID 37682722)
